simvastatin acid
Homo sapiens, Comparative Toxicogenomics Database, MeSH C063287

Simvastatin acid results in decreased expression of protein:
- SLCO3A1 (PMID 28887287)

Interactions in context:
- simvastatin acid inhibits the reaction [ABCB11 protein affects the import of Taurocholic Acid] (PMID 15901796)
- Cyclosporine promotes the reaction [SLCO3A1 protein results in increased uptake of simvastatin acid] (PMID 28887287)
- estrone sulfate promotes the reaction [SLCO3A1 protein results in increased uptake of simvastatin acid] (PMID 28887287)
- Indican promotes the reaction [SLCO3A1 protein results in increased uptake of simvastatin acid] (PMID 28887287)
- Penicillin G promotes the reaction [SLCO3A1 protein results in increased uptake of simvastatin acid] (PMID 28887287)
- simvastatin acid affects the reaction [SLCO3A1 protein results in increased uptake of Fluorescein] (PMID 28887287)
- SLCO3A1 protein results in increased uptake of simvastatin acid (PMID 28887287)

Effects on cell and tissue processes:
- simvastatin acid inhibits the reaction [Indican results in increased reactive oxygen species biosynthetic process], in Heart Ventricles, Myocytes, Cardiac, Cells, Cultured (PMID 28887287)
